Swainston2016 - Reconstruction of human metabolic network (Recon 2.2) (BioModels MODEL1603150001): Methionine and cysteine metabolism
Organism: Homo sapiens
36 reactions and 30 genes.

- H+ + 2-oxoglutarate(2-) + 3-sulfino-L-alanine(1-) => L-glutamate(1-) + 3-sulfinylpyruvic acid in the cytoplasm. 3-sulfino-alanine transaminase (irreversible) (EC 2.6.1.1), encoded by GOT1 [HGNC:4432]. PMID 3346220. MM. activity measured in rat, 3-sulfinoalanine is substrate found in human brain
- H2O + 3-sulfinylpyruvic acid => H+ + pyruvate + hydrogensulfite in the cytoplasm. 3-sulfinopyruvate hydrolase (spotaneous reaction) (EC 3.13.1), no gene assigned. PMID 3346220.
- H2O [cytoplasm] + hydrogensulfite [cytoplasm] + 2 ferricytochrome c [mitochondrion] => 2 H+ [cytoplasm] + 2 ferrocytochrome c [mitochondrion] + sulfate [cytoplasm]. sulfite oxidase (EC 1.8.2.1), encoded by SUOX [HGNC:11460]. PMID 14729666. MM/TDV; r0140
- 3 H+ + sulfate + L-cysteine <=> S-sulfo-L-cysteine + H2O in the cytoplasm. Formation of sulfocysteine, no gene assigned. PMID 2621485. non-enzymatic reaction. Sulfocysteine is excreted in the urine.One proton added for elemental balancing.
- 2-oxoglutarate(2-) + L-cysteine <=> L-glutamate(1-) + 3-mercaptopyruvate in the cytoplasm. cysteine transaminase (EC 2.6.1.3), encoded by GOT1 [HGNC:4432]. PMID 15189131, 7113743.
- L-cysteate(1-) + 2-oxoglutarate(2-) <=> L-glutamate(1-) + 3-sulfonatopyruvate(2-) in the cytoplasm. L-Cysteate:2-oxoglutarate aminotransferase (EC 2.6.1.1), encoded by GOT1 [HGNC:4432]. PMID 3346220. described in PMID: 3346220 and KEGG MM
- NAD(1-) + (S)-3-sulfonatolactate(2-) <=> H+ + NADH(2-) + 3-sulfonatopyruvate(2-) in the cytoplasm. L-sulfolactate dehydrogenase (NAD+) (EC 1.1.1.272), encoded by MDH1B [HGNC:17836] or MDH1 [HGNC:6970]. PMID 15758220, 3346220. AMF EC: 1.1.1.272
- NAD(1-) + 3-mercaptolactic acid <=> H+ + NADH(2-) + 3-mercaptopyruvate in the cytoplasm. 3-Mercaptolactate:NAD+ oxidoreductase (EC 1.1.1.27), encoded by LDHAL6B [HGNC:21481] or LDHAL6A [HGNC:28335] or UEVLD [HGNC:30866] or (LDHA [HGNC:6535] and LDHB [HGNC:6541]) or LDHA [HGNC:6535] or LDHB [HGNC:6541] or LDHC [HGNC:6544]. PMID 7054184.
- hydrogen cyanide + 3-mercaptopyruvate => H+ + pyruvate + thiocyanate in the cytoplasm. 3-mercaptopyruvate sulfurtransferase (EC 2.8.1.2), encoded by MPST [HGNC:7223]. PMID 4828222. MM AMF. assay developed to find activity in red and white blood cells
- H+ + 2-oxoglutarate(2-) + 3-sulfino-L-alanine(1-) => L-glutamate(1-) + 3-sulfinylpyruvic acid in the mitochondrion. 3-sulfino-alanine transaminase (irreversible), mitochondrial (EC 2.6.1.1), encoded by GOT2 [HGNC:4433]. PMID 3346220. MM. activity measured in rat, 3-sulfinoalanine is substrate found in human brain
- H2O + 3-sulfinylpyruvic acid => H+ + pyruvate + hydrogensulfite in the mitochondrion. 3-sulfinopyruvate hydrolase (spotaneous reaction), mitochondrial (EC 3.13.1), no gene assigned. PMID 3346220.
- dioxygen + H2O + hydrogensulfite => hydrogen peroxide + sulfate in the mitochondrion. Sulfite:oxygen oxidoreductase Sulfur metabolism EC:1.8.3.1, encoded by SUOX [HGNC:11460]. PMID 12763039, 16475804, 17459792.
- 2-oxoglutarate(2-) + L-cysteine <=> L-glutamate(1-) + 3-mercaptopyruvate in the mitochondrion. cysteine transaminase (mitochondrial) (EC 2.6.1.3), encoded by GOT2 [HGNC:4433]. PMID 15189131, 754189.
- 2-oxoglutarate(2-) + L-cysteate(1-) <=> L-glutamate(1-) + 3-sulfonatopyruvate(2-) in the mitochondrion. L-Cysteate:2-oxoglutarate aminotransferase, mitochondrial (EC 2.6.1.1), encoded by GOT2 [HGNC:4433]. PMID 3346220. described in PMID: 3346220 and KEGG MM
- NAD(1-) + (S)-3-sulfonatolactate(2-) <=> H+ + NADH(2-) + 3-sulfonatopyruvate(2-) in the mitochondrion. L-sulfolactate dehydrogenase (NAD+), mitochondrial (EC 1.1.1.37), encoded by MDH2 [HGNC:6971]. PMID 15758220, 3346220. AMF EC: 1.1.1.272
- H2O + S-adenosyl-L-homocysteine <=> adenosine + L-homocysteine in the cytoplasm. adenosylhomocysteinase (EC 3.3.1.1), encoded by AHCY [HGNC:343] or AHCYL1 [HGNC:344]. PMID 12590576, 2596825.
- L-homocysteine + L-serine => H2O + L-cystathionine in the cytoplasm. cystathionine beta-synthase (EC 4.2.1.22), encoded by CBS [HGNC:1550]. PMID 681363, 9790750.
- H2O + L-cystathionine => ammonium + 2-oxobutanoate + L-cysteine in the cytoplasm. cystathionine g-lyase (EC 4.4.1.1), encoded by CTH [HGNC:2501]. PMID 10727430, 15189131.
- L-cystine + 2 glutathionate(1-) <=> 2 L-cysteine + glutathione disulfide(2-) in the cytoplasm. Glutathione:cystine oxidoreductase (EC 1.8.4.4), no gene assigned. PMID 15189131, 932033. reaction according to KEGG MM
- NAD(1-) + L-cysteine + 3-mercaptolactic acid => H+ + NADH(2-) + 3-mercaptolactate-cysteine disulfide in the cytoplasm. 3-mercaptolactate:cysteine reductase, no gene assigned. PMID 6945862.
- NADP(3-) + 2 L-cysteine <=> H+ + NADPH(4-) + L-cystine in the cytoplasm. NADPH:CoA-glutathione oxidoreductase EC:1.8.1.9, encoded by TXNRD1 [HGNC:12437] or TXNRD2 [HGNC:18155]. PMID 18042542.
- H2O + L-cystine => ammonium + pyruvate + 3-disulfanyl-L-alanine in the cytoplasm. L-Cystine Lysteine-lyase (deaminating) (EC 4.4.1.1), no gene assigned. PMID 15189131. according to reaction in KEGG MM
- 2-aminoacrylic acid + NADPH(4-) + 3'-phosphonato-5'-adenylyl sulfate(4-) => L-cysteate(1-) + NADP(3-) + adenosine 3',5'-bismonophosphate(4-) in the cytoplasm. 2-Aminoacrylate sulfotransferase, encoded by SULT1A3 [HGNC:11455]. PMID 3346220, 6351723. -this is a lumped rxn w/ an inferred reduction rxn that occurs in conjunction w/ sulfotransferase step; this reduction step has to occur in order for the transformation (2amac-->Lcyst) to be valid -used NADPH as electron donor since it is a common cofactor involved in biosynthetic steps utilizing oxygen (see Neema for further explanations) MM
- 5-methyltetrahydrofolate(2-) + L-homocysteine => H+ + (6S)-5,6,7,8-tetrahydrofolate(2-) + L-methionine in the cytoplasm. methionine synthase (EC 2.1.1.13), encoded by MTR [HGNC:7468]. PMID 8968736, 9013615.
- H2O + ATP(4-) + L-methionine => phosphate + S-adenosyl-L-methionine + diphosphate(3-) in the cytoplasm. methionine adenosyltransferase (EC 2.5.1.6), encoded by MAT1A [HGNC:6903] or (MAT2A [HGNC:6904] and MAT2B [HGNC:6905]).
- H2O + N-acetyl-L-methionine <=> acetate + L-methionine in the cytoplasm. RE2640 (EC 3.5.1.14), encoded by ACY1 [HGNC:177]. PMID 9518469.
- H2O + L-homocysteine thiolactone <=> H+ + L-homocysteine in the cytoplasm. RE1933 (EC 3.1.1.2), no gene assigned. PMID 11226414, 12234471.
- S-adenosyl-L-methionine + DNA cytosine => S-adenosyl-L-homocysteine + H+ + DNA 5-methylcytosine in the nucleus. DNA (cytosine-5-)-methyltransferase, nucleus (EC 2.1.1.37), encoded by DNMT1 [HGNC:2976] or TRDMT1 [HGNC:2977] or DNMT3A [HGNC:2978] or DNMT3B [HGNC:2979]. PMID 1594447.
- H+ + L-serine + hydrosulfide => H2O + L-cysteine in the cytoplasm. L-Serine hydro-lyase (adding homocysteine) Glycine, serine and threonine metabolism EC:4.2.1.22, encoded by CBS [HGNC:1550]. PMID 681363.
- H2O + dioxygen + 1,4-butanediammonium => ammonium + hydrogen peroxide + 4-ammoniobutanal in the extracellular space. Putrescine:oxygen oxidoreductase (deaminating) Urea cycle and metabolism of amino groups EC:1.4.3.6, encoded by AOC1 [HGNC:80]. PMID 12072962, 15795708, 17006978, 6403048.
- acetyl-CoA(4-) + L-methionine <=> H+ + coenzyme A(4-) + N-acetyl-L-methionine in the mitochondrion. RE2030 (EC 2.3.1.1), no gene assigned. PMID 12459178, 12594532.
- acetyl-CoA(4-) + L-cystathionine <=> H+ + coenzyme A(4-) + N-acetyl-L-cystathionine in the mitochondrion. RE2156 (EC 2.3.1.1), no gene assigned. PMID 7126172.
- acetyl-CoA(4-) + L-cysteine <=> H+ + coenzyme A(4-) + N-acetyl-L-cysteine in the mitochondrion. RE2223 (EC 2.3.1.1), no gene assigned. PMID 7126172, 8898873.
- 3'-phosphonato-5'-adenylyl sulfate(4-) + thioredoxin => 2 H+ + adenosine 3',5'-bismonophosphate(4-) + hydrogensulfite + thioredoxin disulfide in the cytoplasm. RE3009, encoded by SULT1A3 [HGNC:11455].
- dioxygen + 2 hypotaurine => 2 taurine in the extracellular space. Hypotaurine Oxidase, Extracellular, no gene assigned.
- (S)-3-sulfonatolactate(2-) [cytoplasm] => (S)-3-sulfonatolactate(2-) [extracellular space]. L-sulfolactate transport (cytosol to extracellular), no gene assigned. PMID 15758220.